# 10-formyltetrahydrofolate synthetase (THFS, UniProt Q9SPK5)

Organism: Arabidopsis thaliana
EC: 6.3.4.3

## Function
10-formyltetrahydrofolate synthetase is an enzyme in the cytosol that catalyzes a reaction in folate polyglutamylation whereby tetrahydrofolate becomes N10-formyl-tetrahydrofolate.

## Reactions catalysed
Formic acid + Adenosine triphosphate + a tetrahydrofolate => an N10-formyl-tetrahydrofolate + Phosphate + Adenosine diphosphate